MNXR170458: reaction in the MetaNetX namespace

Reaction: 6 Fe(II)-[cytochrome b5] + 4,4-dimethyl-5alpha-cholesta-8,24-dien-3beta-ol + 3 O2 = 6 Fe(III)-[cytochrome b5] + 4beta-methylzymosterol-4alpha-carboxylate + 4 H2O
Not balanced or not checked.

The same reaction in each source database:
- Rhea 55244: 4,4-dimethyl-5alpha-cholesta-8,24-dien-3beta-ol + 6 Fe(II)-[cytochrome b5] + 3 O2 + 5 H(+) = 4beta-methylzymosterol-4alpha-carboxylate + 6 Fe(III)-[cytochrome b5] + 4 H2O
